Chinese herbal medicines: the modifier of hepatocellular carcinoma targeting Wnt/Beta-catenin signaling pathway
Chinese herbal medicines: the modifier of hepatocellular carcinoma targeting Wnt/β-catenin signaling pathway. Yifan Zhang, et al. Front Pharmacol. 2025;16(NA). PMC12415018, F1

Utilizing VOSviewer to examine the keywords in HCC research reveals that TCM and the Wnt/β-catenin signalling pathway hold significant prominence and represent current research focal points

Automatic matches of the figure's words to Homo sapiens gene names (unchecked): MTOR, CTNNB1, STAT3, CDH1
